ModelSEED biochemistry: compounds

Loganin pentaacetate (cpd08474): formula C27H36O15, charge 0, mass 600.0; SMILES COC(=O)C1=CO[C@@H](O[C@@H]2O[C@H](COC(C)=O)[C@@H](OC(C)=O)[C@H](OC(C)=O)[C@H]2OC(C)=O)[C@@H]2[C@@H](C)[C@@H](OC(C)=O)C[C@H]12; InChIKey AEJMLRVPTZEQEF-HISSRJBZSA-N; KEGG C11663
10-Deoxygeniposide tetraacetate (cpd08475): formula C25H32O13, charge 0, mass 540.0; SMILES COC(=O)C1=CO[C@@H](O[C@@H]2O[C@H](COC(C)=O)[C@@H](OC(C)=O)[C@H](OC(C)=O)[C@H]2OC(C)=O)[C@@H]2C(C)=CC[C@H]12; InChIKey MNFADCCGRFHLCI-IFULQXDOSA-N; KEGG C11664
7-Deoxygardoside metyl ester tetraacetate (cpd08476): formula C25H32O13, charge 0, mass 540.0; SMILES C=C1CC[C@@H]2C(C(=O)OC)=CO[C@@H](O[C@@H]3O[C@H](COC(C)=O)[C@@H](OC(C)=O)[C@H](OC(C)=O)[C@H]3OC(C)=O)[C@H]12; InChIKey ZTIZYRTUEIGISK-IFULQXDOSA-N; KEGG C11665
11-Hydroxyiridodial glucoside pentaacetate (cpd08477): formula C26H36O13, charge 0, mass 556.0; SMILES CC(=O)OCC1=CO[C@@H](O[C@@H]2O[C@H](COC(C)=O)[C@@H](OC(C)=O)[C@H](OC(C)=O)[C@H]2OC(C)=O)[C@H]2[C@@H]1CC[C@@H]2C; InChIKey LMOCIFYNGJTLCQ-NALAVQKMSA-N; KEGG C11666
8-epi-11-Hydroxyiridodial glucoside pentaacetate (cpd08478): formula C26H36O13, charge 0, mass 556.0; SMILES CC(=O)OCC1=CO[C@@H](O[C@@H]2O[C@H](COC(C)=O)[C@@H](OC(C)=O)[C@H](OC(C)=O)[C@H]2OC(C)=O)[C@@H]2[C@H](C)CC[C@H]12; InChIKey LMOCIFYNGJTLCQ-BAWPQQCDSA-N; KEGG C11667
7-Dehydrologanin tetraacetate (cpd08479): formula C25H32O14, charge 0, mass 556.0; SMILES COC(=O)C1=CO[C@@H](O[C@@H]2O[C@H](COC(C)=O)[C@@H](OC(C)=O)[C@H](OC(C)=O)[C@H]2OC(C)=O)[C@H]2[C@@H]1CC(=O)[C@@H]2C; InChIKey WXNZYXJASJZABT-SIDXAJJHSA-N; KEGG C11668
Deutzioside pentaacetate (cpd08480): formula C25H32O14, charge 0, mass 556.0; SMILES CC(=O)OC[C@H]1O[C@@H](O[C@@H]2OC=C(C)[C@H]3[C@H](OC(C)=O)[C@@H]4O[C@@H]4[C@@H]23)[C@H](OC(C)=O)[C@@H](OC(C)=O)[C@@H]1OC(C)=O; InChIKey CZTGVICQDJFDKK-OIQLKJBESA-N; KEGG C11669
Iridodial glucoside (cpd08481): formula C16H26O7, charge 0, mass 330.0; SMILES CC1=CO[C@@H](O[C@@H]2O[C@H](CO)[C@@H](O)[C@H](O)[C@H]2O)[C@H]2[C@@H]1CC[C@@H]2C; InChIKey UKWQRDBDDIGHEQ-MDHPXLNESA-N; KEGG C11670
Deutzioside (cpd08482): formula C15H22O9, charge 0, mass 346.0; SMILES CC1=CO[C@@H](O[C@@H]2O[C@H](CO)[C@@H](O)[C@H](O)[C@H]2O)[C@@H]2[C@H]3O[C@H]3[C@@H](O)[C@H]12; InChIKey QSOURIMNVDBNHL-HJJINUIOSA-N; KEGG C11671
Secogalioside (cpd08485): formula C17H24O12, charge 0, mass 420.0; SMILES COC(=O)C1=CO[C@@H](O[C@@H]2O[C@H](CO)[C@@H](O)[C@H](O)[C@H]2O)[C@@H]2[C@@H]3O[C@H](C[C@H]12)O[C@H]3O; InChIKey PSTHWEAXBIXPRZ-LGMONBIRSA-N; KEGG C11674
19-epi-Ajmalicine (cpd08494): formula C21H25N2O3, charge 1, mass 352.0; SMILES COC(=O)C1=CO[C@H](C)[C@H]2C[NH+]3CCc4c([nH]c5ccccc45)[C@@H]3C[C@H]12; InChIKey GRTOGORTSDXSFK-XIEZEKGWSA-O; KEGG C11683; reaction: NADPH + H+ + 19-epi-Cathenamine <=> NADP + 19-epi-Ajmalicine (rxn04105)
MET-enkephalin (cpd08495): formula C27H35N5O7S, charge 0, mass 573.0; SMILES CSCC[C@H](NC(=O)[C@H](Cc1ccccc1)NC(=O)CNC(=O)CNC(=O)[C@@H]([NH3+])Cc1ccc(O)cc1)C(=O)[O-]; InChIKey YFGBQHOOROIVKG-FKBYEOEOSA-N; synonyms L-Tyr-Gly-Gly-L-Phe-L-Met zwitterion; L-tyrosylglycylglycyl-L-phenylalanyl-L-methionine zwitterion; M-ENK zwitterion; MENK zwitterion; Methionine enkephalin; N-[(2S)-2-azaniumyl-3-(4-hydroxyphenyl)propanoyl]glycylglycyl-N-[(1S)-1-carboxylato-3-(methylsulfanyl)propyl]-L-phenylalaninamide; Tyr-Gly-Gly-Phe-Met zwitterion; [Met(5)]-enkephalin zwitterion; KEGG C11684; ChEBI 189868; reaction: H2O + Met-enkephalin-Arg-Phe <=> MET-enkephalin + L-arginyl-L-phenylalanine (rxn56973)
Clorgyline (cpd08496): formula C13H16Cl2NO, charge 1, mass 272.0; SMILES C#CC[NH+](C)CCCOc1ccc(Cl)cc1Cl; InChIKey BTFHLQRNAMSNLC-UHFFFAOYSA-O; synonyms clorgiline; KEGG C11685; MetaCyc CPD-7656
Uracil mustard (cpd08497): formula C8H11Cl2N3O2, charge 0, mass 251.0; SMILES O=c1[nH]cc(N(CCCl)CCCl)c(=O)[nH]1; InChIKey IDPUKCWIGUEADI-UHFFFAOYSA-N; KEGG C11686
Aziridine (cpd08498): formula C2H6N, charge 1, mass 43.0; SMILES C1C[NH2+]1; InChIKey NOWKCMXCCJGMRR-UHFFFAOYSA-O; synonyms aminoethylene; azacyclopropane; azirane; dimethylenimine; ethylene-imine; ethylenimine; KEGG C11687; MetaCyc AZIRIDINE
Asperlicin (cpd08499): formula C31H29N5O4, charge 0, mass 535.0; SMILES CC(C)C[C@@H]1NC2N(C1=O)c1ccccc1C2(O)C[C@@H]1NC(=O)c2ccccc2-n2c1nc1ccccc1c2=O; InChIKey MGMRIOLWEROPJY-FEMCMSFOSA-N; KEGG C11688
Epibatidine (cpd08501): formula C11H14ClN2, charge 1, mass 208.0; SMILES Clc1ccc([C@H]2CC3CC[C@@H]2[NH2+]3)cn1; InChIKey NLPRAJRHRHZCQQ-XVBQNVSMSA-O; KEGG C11690
Tetrodotoxin (cpd08503): formula C11H18N3O8, charge 1, mass 320.0; SMILES NC1=[NH+]C(O)C2C3OC4(O)O[C@@H](C(O)C2(N1)[C@@H]4O)C3(O)CO; InChIKey CFMYXEVWODSLAX-UFHSVNPDSA-O; synonyms TTX; KEGG C11692
Quinoline-3-carboxamides (cpd08504): formula C21H14FN3O2, charge 0, mass 359.0; SMILES NC(=O)c1cn(-c2ccc(F)cc2)c2cc(-c3ccncc3)ccc2c1=O; InChIKey ACBLGRAOCIXXAL-UHFFFAOYSA-N; KEGG C11694
Practolol (cpd08506): formula C14H23N2O3, charge 1, mass 267.0; SMILES CC(=O)Nc1ccc(OCC(O)C[NH2+]C(C)C)cc1; InChIKey DURULFYMVIFBIR-UHFFFAOYSA-O; KEGG C11696
Cromakalim (cpd08507): formula C16H18N2O3, charge 0, mass 286.0; SMILES CC1(C)Oc2ccc(C#N)cc2[C@@H](N2CCCC2=O)[C@@H]1O; InChIKey TVZCRIROJQEVOT-CABCVRRESA-N; synonyms (-)-Cromakalim; Levcromakalim; KEGG C11697
UH-301 (cpd08508): formula C16H25FNO, charge 1, mass 266.0; SMILES CCC[NH+](CCC)C1CCc2c(F)ccc(O)c2C1; InChIKey FNKBVTBXFLSTPB-UHFFFAOYSA-O; KEGG C11698
HR 780 (cpd08509): formula C27H26FNO3, charge 0, mass 431.0; SMILES CC(C)c1nc(-c2ccccc2)cc(-c2ccc(F)cc2)c1/C=C/[C@@H]1C[C@@H](O)CC(=O)O1; InChIKey LJIZUXQINHXGAO-ITWZMISCSA-N; synonyms Glenvastatin; KEGG C11699
UK-47265 (cpd08511): formula C13H12Cl2N6O, charge 0, mass 338.0; SMILES OC(Cn1cncn1)(Cn1cncn1)c1ccc(Cl)cc1Cl; InChIKey CMGCKUPKNSSPER-UHFFFAOYSA-N; KEGG C11701
Ticrynafen (cpd08512): formula C13H7Cl2O4S, charge -1, mass 329.0; SMILES O=C([O-])COc1ccc(C(=O)c2cccs2)c(Cl)c1Cl; InChIKey AGHANLSBXUWXTB-UHFFFAOYSA-M; synonyms Tienilic acid; KEGG C11702
L-Isoprenaline (cpd08513): formula C11H18NO3, charge 1, mass 212.0; SMILES CC(C)[NH2+]C[C@H](O)c1ccc(O)c(O)c1; InChIKey JWZZKOKVBUJMES-NSHDSACASA-O; synonyms Levisoprenaline; KEGG C11703
DuP 697 (cpd08514): formula C17H12BrFO2S2, charge 0, mass 411.0; SMILES CS(=O)(=O)c1ccc(-c2cc(Br)sc2-c2ccc(F)cc2)cc1; InChIKey AJFTZWGGHJXZOB-UHFFFAOYSA-N; KEGG C11704
SC-58125 (cpd08515): formula C17H12F4N2O2S, charge 0, mass 384.0; SMILES CS(=O)(=O)c1ccc(-n2nc(C(F)(F)F)cc2-c2ccc(F)cc2)cc1; InChIKey JHBIMJKLBUMNAU-UHFFFAOYSA-N; KEGG C11705
SC-57666 (cpd08516): formula C18H17FO2S, charge 0, mass 316.0; SMILES CS(=O)(=O)c1ccc(C2=C(c3ccc(F)cc3)CCC2)cc1; InChIKey GJGZQTGPOKPFES-UHFFFAOYSA-N; KEGG C11706
Pronetalol (cpd08517): formula C15H20NO, charge 1, mass 230.0; SMILES CC(C)[NH2+]CC(O)c1ccc2ccccc2c1; InChIKey HRSANNODOVBCST-UHFFFAOYSA-O; synonyms Pronethalol; KEGG C11707
Sultopride (cpd08518): formula C17H27N2O4S, charge 1, mass 354.0; SMILES CC[NH+]1CCCC1CNC(=O)c1cc(S(=O)(=O)CC)ccc1OC; InChIKey UNRHXEPDKXPRTM-UHFFFAOYSA-O; KEGG C11708
DU 122290 (cpd08519): formula C19H27N2O3S, charge 1, mass 363.0; SMILES CC[NH+]1CCCC1c1ccc(-c2cc(S(=O)(=O)CC)ccc2OC)[nH]1; InChIKey PWMDANRQWZFAPB-UHFFFAOYSA-O; KEGG C11709
MK-329 (cpd08520): formula C25H20N4O2, charge 0, mass 408.0; SMILES CN1C(=O)[C@@H](NC(=O)c2cc3ccccc3[nH]2)N=C(c2ccccc2)c2ccccc21; InChIKey NFHRQQKPEBFUJK-HSZRJFAPSA-N; synonyms Devazepide; KEGG C11710
Succinyl proline (cpd08521): formula C9H11NO5, charge -2, mass 213.0; SMILES O=C([O-])CCC(=O)N1CCC[C@H]1C(=O)[O-]; InChIKey NEBOPDYAXPDYHQ-LURJTMIESA-L; synonyms Succinyl-L-proline; Succinylproline; KEGG C11711
Teprotide (cpd08522): formula C53H76N14O12, charge 0, mass 1100.0; SMILES CC[C@H](C)[C@H](NC(=O)[C@H](CCC(N)=O)NC(=O)[C@@H]1CCCN1C(=O)[C@H](CCCNC(N)=[NH2+])NC(=O)[C@@H]1CCCN1C(=O)[C@H](Cc1c[nH]c2ccccc12)NC(=O)[C@@H]1CCC(=O)N1)C(=O)N1CCC[C@H]1C(=O)N1CCC[C@H]1C(=O)[O-]; InChIKey UUUHXMGGBIUAPW-CSCXCSGISA-N; KEGG C11712
Lucanthone (cpd08525): formula C20H25N2OS, charge 1, mass 341.0; SMILES CC[NH+](CC)CCNc1ccc(C)c2sc3ccccc3c(=O)c12; InChIKey FBQPGGIHOFZRGH-UHFFFAOYSA-O; KEGG C11715
Mirasan (cpd08526): formula C13H22ClN2, charge 1, mass 241.0; SMILES CC[NH+](CC)CCNc1ccc(C)c(Cl)c1; InChIKey PYCSFZRHAYWHQB-UHFFFAOYSA-O; KEGG C11716
D1927 (cpd08527): formula C21H36N4O5S, charge 0, mass 456.0; SMILES CNC(=O)C(NC(=O)[C@H](CC(C)C)NC(=O)C(S)CCN1C(=O)CCC1=O)C(C)(C)C; InChIKey JSAZXDIRFNTFPR-CBCUQQMYSA-N; KEGG C11717
L791456 (cpd08528): formula C18H15ClN2O2S, charge 0, mass 358.0; SMILES Cc1ccc(-c2ncc(Cl)cc2-c2ccc(S(C)(=O)=O)cc2)cn1; InChIKey MNJVRJDLRVPLFE-UHFFFAOYSA-N; synonyms 5-Chloro-3-(4-methanesulfonyl-phenyl)-6'-methyl-[2,3']bipyridinyl; 5-chloro-2-(6-methylpyridin-3-yl)-3-(4-(methylsulfonyl)phenyl)pyridine; 5-chloro-6'-methyl-3-(p-(methylsulfonyl)phenyl)-2,3'-bipyridine; 5-chloro-6'-methyl-3-[4-(methylsulfonyl)phenyl]-2,3'-bipyridine; Etoricoxib; etoricoxib; etoricoxibum; KEGG C11718; MetaCyc CPD-25084
L787257 (cpd08529): formula C17H13ClN2O2S, charge 0, mass 344.0; SMILES CS(=O)(=O)c1ccc(-c2cc(Cl)cnc2-c2cccnc2)cc1; InChIKey CUVUXNULRBGYON-UHFFFAOYSA-N; KEGG C11719
Enalaprilat (cpd08530): formula C18H23N2O5, charge -1, mass 347.0; SMILES C[C@H]([NH2+][C@@H](CCc1ccccc1)C(=O)[O-])C(=O)N1CCC[C@H]1C(=O)[O-]; InChIKey LZFZMUMEGBBDTC-QEJZJMRPSA-M; synonyms Enalaprilate; KEGG C11720
Candoxatrilat (cpd08531): formula C20H31NO7, charge -2, mass 397.0; SMILES COCCOCC(CC1(C(=O)N[C@H]2CC[C@@H](C(=O)[O-])CC2)CCCC1)C(=O)[O-]; InChIKey ACZWIDANLCXHBM-SKBLSWPDSA-L; KEGG C11721
Hexobarbital (cpd08532): formula C12H16N2O3, charge 0, mass 236.0; SMILES CN1C(=O)NC(=O)C(C)(C2=CCCCC2)C1=O; InChIKey UYXAWHWODHRRMR-UHFFFAOYSA-N; synonyms Hexobarbitone; KEGG C11723
Cycloguanil pamoate (cpd08533): formula C45H44Cl2N10O6, charge 0, mass 888.0; SMILES CC1(C)N=C(N)[NH+]=C(N)N1c1ccc(Cl)cc1.CC1(C)N=C(N)[NH+]=C(N)N1c1ccc(Cl)cc1.O=C([O-])c1cc2ccccc2c(Cc2c(O)c(C(=O)[O-])cc3ccccc23)c1O; InChIKey LUNRMKZYOGNOTR-UHFFFAOYSA-N; KEGG C11724
LDZ (cpd08534): formula C22H29ClN4O3, charge 2, mass 432.0; SMILES CN(C(=O)CNC(=O)[C@@H]([NH3+])CCCC[NH3+])c1ccc(Cl)cc1C(=O)c1ccccc1; InChIKey LTKOVYBBGBGKTA-SFHVURJKSA-P; synonyms Avizafone; KEGG C11725
Chloramphenicol palmitate (cpd08535): formula C27H42Cl2N2O6, charge 0, mass 560.0; SMILES CCCCCCCCCCCCCCCC(=O)OC[C@@H](NC(=O)C(Cl)Cl)[C@H](O)c1ccc([N+](=O)[O-])cc1; InChIKey PXKHGMGELZGJQE-ILBGXUMGSA-N; KEGG C11726
Chloramphenicol succinate (cpd08536): formula C15H15Cl2N2O8, charge -1, mass 421.0; SMILES O=C([O-])CCC(=O)OC[C@@H](NC(=O)C(Cl)Cl)[C@H](O)c1ccc([N+](=O)[O-])cc1; InChIKey LIRCDOVJWUGTMW-ZWNOBZJWSA-M; KEGG C11727
Clindamycin phosphate (cpd08537): formula C18H33ClN2O8PS, charge -1, mass 503.0; SMILES CCC[C@@H]1C[C@@H](C(=O)N[C@@H]([C@H]2O[C@H](SC)[C@H](OP(=O)([O-])[O-])[C@@H](O)[C@H]2O)[C@H](C)Cl)[NH+](C)C1; InChIKey UFUVLHLTWXBHGZ-MGZQPHGTSA-M; KEGG C11728
Hetacillin (cpd08538): formula C19H22N3O4S, charge -1, mass 388.0; SMILES CC1(C)S[C@@H]2[C@H](N3C(=O)[C@@H](c4ccccc4)NC3(C)C)C(=O)N2[C@H]1C(=O)[O-]; InChIKey DXVUYOAEDJXBPY-NFFDBFGFSA-M; KEGG C11729
Foscan (cpd08539): formula C44H32N4O4, charge 0, mass 680.0; SMILES Oc1cccc(-c2c3nc(c(-c4cccc(O)c4)c4ccc([nH]4)c(-c4cccc(O)c4)c4nc(c(-c5cccc(O)c5)c5ccc2[nH]5)CC4)C=C3)c1; InChIKey LYPFDBRUNKHDGX-LWQDQPMZSA-N; synonyms Temoporfin; KEGG C11730
3-Chlorobenzamide (cpd08540): formula C7H6ClNO, charge 0, mass 155.0; SMILES NC(=O)c1cccc(Cl)c1; InChIKey MJTGQALMWUUPQM-UHFFFAOYSA-N; synonyms m-Chlorobenzamide; KEGG C11731
Diethyl phenyl phosphate (cpd08541): formula C10H15O4P, charge 0, mass 230.0; SMILES CCOP(=O)(OCC)Oc1ccccc1; InChIKey DHTQKXHLXVUBCF-UHFFFAOYSA-N; synonyms Phosphoric acid, diethyl phenyl ester; KEGG C11732
Decamethonium (cpd08542): formula C16H38N2, charge 2, mass 258.0; SMILES C[N+](C)(C)CCCCCCCCCC[N+](C)(C)C; InChIKey MTCUAOILFDZKCO-UHFFFAOYSA-N; KEGG C11733
Altanserin (cpd08543): formula C22H23FN3O2S, charge 1, mass 411.0; SMILES O=C(c1ccc(F)cc1)C1CC[NH+](CCn2c(=S)[nH]c3ccccc3c2=O)CC1; InChIKey SMYALUSCZJXWHG-UHFFFAOYSA-O; KEGG C11734